(6E)-8-hydroxygeraniol:NADP+ oxidoreductase
KEGG reaction R08499

[Equation]
(6E)-8-Hydroxygeraniol + 2 NADP+ <=> (6E)-8-Oxogeranial + 2 NADPH + 2 H+

[Compounds]
  NADPH (C00005, C21H30N7O17P3)
  NADP+ (C00006, C21H29N7O17P3)
  H+ (C00080, H)
  (6E)-8-Hydroxygeraniol (C17621, C10H18O2)
  (6E)-8-Oxogeranial (C17622, C10H14O2)

[Substrate-product pairs]
  NADPH / NADP+ (RC00001)
  (6E)-8-Hydroxygeraniol / (6E)-8-Oxogeranial (RC02346)

[Pathways]
  Monoterpenoid biosynthesis (map00902)
  Metabolic pathways (map01100)
  Biosynthesis of secondary metabolites (map01110)

[Enzymes]
  8-hydroxygeraniol dehydrogenase (EC 1.1.1.324)

[Orthologs]
  8-hydroxygeraniol dehydrogenase (K23232)

[Comment]
  two-step reaction (see R09926+R09927 or R09928+R09929)

[Cross-references]
  RHEA: 32662
